# Mitochondrial electron transport chain (ETC)
Organism: Homo sapiens
SIGNOR pathway: SIGNOR-REP

Causal relations, from stimulus to outcome:
- iron-sulfur cluster (small molecule) up-regulates the activity of NADH-ubiquinone oxidoreductase-Mitochondrial respiratory chain complex I (complex) by chemical activation.
  Evidence (PMID 26083061): Respiratory chain complexes I–III depend on Fe-S clusters for function
- iron-sulfur cluster (small molecule) up-regulates the activity of CoQ-cytochrome c reductase-Mitochondrial respiratory chain complex III (complex) by chemical activation.
  Evidence (PMID 26083061): Respiratory chain complexes I–III depend on Fe-S clusters for function
- iron-sulfur cluster (small molecule) up-regulates the activity of Succinate dehydrogenase-Mitochondrial respiratory chain complex II (complex) by chemical activation.
  Evidence (PMID 26083061): Respiratory chain complexes I–III depend on Fe-S clusters for function
- HCCS (Holocytochrome c-type synthase) up-regulates the activity of heme b (small molecule) by binding.
  Evidence (PMID 23150584; Homo sapiens): Spectroscopic analyses of HCCS alone and complexes of HCCS with site-directed variants of cytochrome c revealed the fundamental steps of heme attachment and maturation. A conserved histidine in HCCS (His154) provided the key ligand to the heme iron. Formation of the HCCS:heme complex served as the platform for interaction with apocytochrome c.
- HCCS up-regulates the activity of CYCS by chemical modification.
  Evidence (PMID 10563795; Homo sapiens): Cytochrome c oxidase catalyzes the reduction of molecular oxygen to water, a process in which four electrons, four protons, and one molecule of oxygen are consumed. The reaction is coupled to the pumping of four additional protons across the membrane. According to the currently accepted concept, the pumping of all four protons occurs after the binding of oxygen to the reduced enzyme and is exclusively coupled to the last two electron transfer steps.
- COQ10A (Coenzyme Q-binding protein COQ10 homolog A, mitochondrial) up-regulates the activity of coenzyme Q10 (small molecule) by binding.
  Evidence (PMID 19120452; Homo sapiens): It has been widely accepted that most coenzyme Q (CoQ) exists freely in the mitochondrial membrane as a CoQ pool. However, the recent identification of a mitochondrial CoQ-binding protein, termed Coq10, in budding yeast has the potential to change our current view of CoQ status in membranes. A human Coq10 ortholog was able to functionally compensate for the absence of coq10 in fission yeast, suggesting that Coq10 is important for proper respiration in a variety of organisms.
- COQ10B (Coenzyme Q-binding protein COQ10 homolog B, mitochondrial) up-regulates the activity of coenzyme Q10 (small molecule) by binding.
  Evidence (PMID 19120452; Homo sapiens): It has been widely accepted that most coenzyme Q (CoQ) exists freely in the mitochondrial membrane as a CoQ pool. However, the recent identification of a mitochondrial CoQ-binding protein, termed Coq10, in budding yeast has the potential to change our current view of CoQ status in membranes. A human Coq10 ortholog was able to functionally compensate for the absence of coq10 in fission yeast, suggesting that Coq10 is important for proper respiration in a variety of organisms.
- Inner_mitochondrial_membrane (complex: phosphatidylethanolamine, cardiolipin, phosphatidylcholine) up-regulates Cytochrome c oxidase-Mitochondrial respiratory chain complex IV (complex) by relocalization.
  Evidence (PMID 25627476; Homo sapiens): One of the main functions of the IMM is the housing of proteins that make up the electron transport chain (ETC) which ultimately produces ATP.
- Inner_mitochondrial_membrane (complex) up-regulates CoQ-cytochrome c reductase-Mitochondrial respiratory chain complex III (complex) by relocalization.
  Evidence (PMID 25627476; Homo sapiens): One of the main functions of the IMM is the housing of proteins that make up the electron transport chain (ETC) which ultimately produces ATP.
- Inner_mitochondrial_membrane (complex) up-regulates NADH-ubiquinone oxidoreductase-Mitochondrial respiratory chain complex I (complex) by relocalization.
  Evidence (PMID 25627476; Homo sapiens): One of the main functions of the IMM is the housing of proteins that make up the electron transport chain (ETC) which ultimately produces ATP.
- Inner_mitochondrial_membrane (complex) up-regulates Succinate dehydrogenase-Mitochondrial respiratory chain complex II (complex) by relocalization.
  Evidence (PMID 25627476; Homo sapiens): One of the main functions of the IMM is the housing of proteins that make up the electron transport chain (ETC) which ultimately produces ATP.
- heme b (small molecule) up-regulates the activity of CYCS by chemical modification.
  Evidence (PMID 23150584; Homo sapiens): Spectroscopic analyses of HCCS alone and complexes of HCCS with site-directed variants of cytochrome c revealed the fundamental steps of heme attachment and maturation. A conserved histidine in HCCS (His154) provided the key ligand to the heme iron. Formation of the HCCS:heme complex served as the platform for interaction with apocytochrome c.
- coenzyme Q10 (small molecule) up-regulates the quantity of ubiquinol-10 (small molecule) as its precursor.
  Evidence (PMID 12231006; Homo sapiens): The energy-transducing NADH: quinone (Q) oxidoreductase (complex I) is the largest and most complicated enzyme complex in the oxidative phosphorylation system. Complex I is a redox pump that uses the redox energy to translocate H(+) (or Na(+)) ions across the membrane, resulting in a significant contribution to energy production. Complex I is located at an entry point of the electron transport chain and initiates electron transfer by oxidizing NADH and the electrons are transferred to a lipid-soluble electron carrier quinone (coenzyme Q) as an electron acceptor.
- CYCS (Cytochrome c) up-regulates the activity of Cytochrome c oxidase-Mitochondrial respiratory chain complex IV (complex).
  Evidence (PMID 10563795; Homo sapiens): Cytochrome c oxidase catalyzes the reduction of molecular oxygen to water, a process in which four electrons, four protons, and one molecule of oxygen are consumed. The reaction is coupled to the pumping of four additional protons across the membrane. According to the currently accepted concept, the pumping of all four protons occurs after the binding of oxygen to the reduced enzyme and is exclusively coupled to the last two electron transfer steps.
- NADH-ubiquinone oxidoreductase-Mitochondrial respiratory chain complex I (complex: NDUFS8, NDUFAB1, NDUFA1, NDUFS4, NDUFB5, NDUFB3, NDUFC1, NDUFA2, NDUFS5, NDUFS7, NDUFS2, NDUFS6, NDUFB1, NDUFS3, NDUFB6, NDUFA3, NDUFB4, NDUFB8, NDUFB2, NDUFA7, NDUFC2, NDUFA10, NDUFB10, MT-ND1, MT-ND2, MT-ND3, MT-ND4L, MT-ND4, MT-ND5, MT-ND6, NDUFB7, NDUFV2, NDUFS1, NDUFV1, NDUFA8, NDUFV3, NDUFA6, NDUFA5, NDUFA9, NDUFA11, NDUFB11, NDUFA13, NDUFA12, NDUFB9) down-regulates the quantity of coenzyme Q10 (small molecule) by chemical modification.
  Evidence (PMID 12231006; Homo sapiens): The energy-transducing NADH: quinone (Q) oxidoreductase (complex I) is the largest and most complicated enzyme complex in the oxidative phosphorylation system. Complex I is a redox pump that uses the redox energy to translocate H(+) (or Na(+)) ions across the membrane, resulting in a significant contribution to energy production. Complex I is located at an entry point of the electron transport chain and initiates electron transfer by oxidizing NADH and the electrons are transferred to a lipid-soluble electron carrier quinone (coenzyme Q) as an electron acceptor.
- NADH-ubiquinone oxidoreductase-Mitochondrial respiratory chain complex I (complex) up-regulates the quantity of hydron (chemical) by relocalization.
  Evidence (PMID 12231006; Homo sapiens): The energy-transducing NADH: quinone (Q) oxidoreductase (complex I) is the largest and most complicated enzyme complex in the oxidative phosphorylation system. Complex I is a redox pump that uses the redox energy to translocate H(+) (or Na(+)) ions across the membrane, resulting in a significant contribution to energy production. Complex I is located at an entry point of the electron transport chain and initiates electron transfer by oxidizing NADH and the electrons are transferred to a lipid-soluble electron carrier quinone (coenzyme Q) as an electron acceptor.
- NADH-ubiquinone oxidoreductase-Mitochondrial respiratory chain complex I (complex) down-regulates the quantity of NADH(2-) (small molecule) by chemical modification.
  Evidence (PMID 12231006; Homo sapiens): The energy-transducing NADH: quinone (Q) oxidoreductase (complex I) is the largest and most complicated enzyme complex in the oxidative phosphorylation system. Complex I is a redox pump that uses the redox energy to translocate H(+) (or Na(+)) ions across the membrane, resulting in a significant contribution to energy production. Complex I is located at an entry point of the electron transport chain and initiates electron transfer by oxidizing NADH and the electrons are transferred to a lipid-soluble electron carrier quinone (coenzyme Q) as an electron acceptor.
- NADH-ubiquinone oxidoreductase-Mitochondrial respiratory chain complex I (complex) up-regulates the quantity of ubiquinol-10 (small molecule) by chemical modification.
  Evidence (PMID 12231006; Homo sapiens): The energy-transducing NADH: quinone (Q) oxidoreductase (complex I) is the largest and most complicated enzyme complex in the oxidative phosphorylation system. Complex I is a redox pump that uses the redox energy to translocate H(+) (or Na(+)) ions across the membrane, resulting in a significant contribution to energy production. Complex I is located at an entry point of the electron transport chain and initiates electron transfer by oxidizing NADH and the electrons are transferred to a lipid-soluble electron carrier quinone (coenzyme Q) as an electron acceptor.
- NADH-ubiquinone oxidoreductase-Mitochondrial respiratory chain complex I (complex) up-regulates the quantity of NAD(1-) (small molecule) by chemical modification.
  Evidence (PMID 12231006; Homo sapiens): The energy-transducing NADH: quinone (Q) oxidoreductase (complex I) is the largest and most complicated enzyme complex in the oxidative phosphorylation system. Complex I is a redox pump that uses the redox energy to translocate H(+) (or Na(+)) ions across the membrane, resulting in a significant contribution to energy production. Complex I is located at an entry point of the electron transport chain and initiates electron transfer by oxidizing NADH and the electrons are transferred to a lipid-soluble electron carrier quinone (coenzyme Q) as an electron acceptor.
- Succinate dehydrogenase-Mitochondrial respiratory chain complex II (complex: SDHB, tri-mu-sulfido-mu3-sulfido-triiron, SDHD, SDHC, Fe2S2 iron-sulfur cluster, tetra-mu3-sulfido-tetrairon, SDHA) down-regulates the quantity of coenzyme Q10 (small molecule) by chemical modification.
  Evidence (PMID 28185716; Homo sapiens): CII (SDH) comprises four subunits (SDHA, SDHB, SDHC, and SDHD) encoded by nuclear DNA (nDNA). In additional to its role in OXPHOS, SDH is a component of the TCA cycle, making a functional link between these two essential processes [2–6]. In the TCA cycle, SDH oxidizes succinate to fumarate [3,7]. As part of OXPHOS, SDH transfers electrons from succinate via its [Fe–S] clusters to ubiquinone (UbQ)
- Succinate dehydrogenase-Mitochondrial respiratory chain complex II (complex) up-regulates the quantity of fumarate(2-) (small molecule) by chemical modification.
  Evidence (PMID 16143825; Homo sapiens): Mitochondrial succinate dehydrogenase (SDH) consists merely of four nuclearly encoded subunits. It participates in the electron transfer in the respiratory chain and in succinate catabolism in the Krebs cycle. The SDH enzyme, also known as respiratory chain complex II, faces the mitochondrial matrix and is bound to the inner membrane. The human enzyme readily oxidizes succinate to fumarate, while the reverse reaction is hardly detectable in most human cells and tissues under standard conditions.
- Succinate dehydrogenase-Mitochondrial respiratory chain complex II (complex) up-regulates the quantity of ubiquinol-10 (small molecule) by chemical modification.
  Evidence (PMID 28185716; Homo sapiens): CII (SDH) comprises four subunits (SDHA, SDHB, SDHC, and SDHD) encoded by nuclear DNA (nDNA). In additional to its role in OXPHOS, SDH is a component of the TCA cycle, making a functional link between these two essential processes [2–6]. In the TCA cycle, SDH oxidizes succinate to fumarate [3,7]. As part of OXPHOS, SDH transfers electrons from succinate via its [Fe–S] clusters to ubiquinone (UbQ)
- Succinate dehydrogenase-Mitochondrial respiratory chain complex II (complex) down-regulates the quantity of succinate(2-) (small molecule) by chemical modification.
  Evidence (PMID 16143825; Homo sapiens): Mitochondrial succinate dehydrogenase (SDH) consists merely of four nuclearly encoded subunits. It participates in the electron transfer in the respiratory chain and in succinate catabolism in the Krebs cycle. The SDH enzyme, also known as respiratory chain complex II, faces the mitochondrial matrix and is bound to the inner membrane. The human enzyme readily oxidizes succinate to fumarate, while the reverse reaction is hardly detectable in most human cells and tissues under standard conditions.
- CoQ-cytochrome c reductase-Mitochondrial respiratory chain complex III (complex: UQCRQ, UQCR11, MT-CYB, UQCRH, CYC1, UQCRB, UQCRC2, UQCRC1, UQCRFS1, UQCR10) up-regulates the quantity of coenzyme Q10 (small molecule) by chemical modification.
  Evidence (PMID 14977419; Homo sapiens): The bc1 complexes are intrinsic membrane proteins that catalyze the oxidation of ubihydroquinone and the reduction of cytochrome c in mitochondrial respiratory chains and bacterial photosynthetic and respiratory chains. The bc1 complex operates through a Q-cycle mechanism that couples electron transfer to generation of the proton gradient that drives ATP synthesis.
- CoQ-cytochrome c reductase-Mitochondrial respiratory chain complex III (complex) up-regulates the activity of CYCS by chemical modification.
  Evidence (PMID 14977419; Homo sapiens): The bc1 complexes are intrinsic membrane proteins that catalyze the oxidation of ubihydroquinone and the reduction of cytochrome c in mitochondrial respiratory chains and bacterial photosynthetic and respiratory chains. The bc1 complex operates through a Q-cycle mechanism that couples electron transfer to generation of the proton gradient that drives ATP synthesis.
- CoQ-cytochrome c reductase-Mitochondrial respiratory chain complex III (complex) up-regulates the quantity of hydron (chemical) by relocalization.
  Evidence (PMID 14977419; Homo sapiens): The bc1 complexes are intrinsic membrane proteins that catalyze the oxidation of ubihydroquinone and the reduction of cytochrome c in mitochondrial respiratory chains and bacterial photosynthetic and respiratory chains. The bc1 complex operates through a Q-cycle mechanism that couples electron transfer to generation of the proton gradient that drives ATP synthesis.
- CoQ-cytochrome c reductase-Mitochondrial respiratory chain complex III (complex) down-regulates the quantity of ubiquinol-10 (small molecule) by chemical modification.
  Evidence (PMID 14977419; Homo sapiens): The bc1 complexes are intrinsic membrane proteins that catalyze the oxidation of ubihydroquinone and the reduction of cytochrome c in mitochondrial respiratory chains and bacterial photosynthetic and respiratory chains. The bc1 complex operates through a Q-cycle mechanism that couples electron transfer to generation of the proton gradient that drives ATP synthesis.
- Cytochrome c oxidase-Mitochondrial respiratory chain complex IV (complex: NDUFA4, MT-CO1, MT-CO2, MT-CO3, COX6C, COX8A, COX5B, COX6A1, COX4I1, COX7A2, COX6B1, COX7C, COX5A, COX7B) up-regulates the quantity of hydron (chemical) by relocalization.
  Evidence (PMID 10563795; Homo sapiens): Cytochrome c oxidase catalyzes the reduction of molecular oxygen to water, a process in which four electrons, four protons, and one molecule of oxygen are consumed. The reaction is coupled to the pumping of four additional protons across the membrane. According to the currently accepted concept, the pumping of all four protons occurs after the binding of oxygen to the reduced enzyme and is exclusively coupled to the last two electron transfer steps.
- Cytochrome c oxidase-Mitochondrial respiratory chain complex IV (complex) down-regulates the quantity of dioxygen (small molecule) by chemical modification.
  Evidence (PMID 10563795; Homo sapiens): Cytochrome c oxidase catalyzes the reduction of molecular oxygen to water, a process in which four electrons, four protons, and one molecule of oxygen are consumed. The reaction is coupled to the pumping of four additional protons across the membrane. According to the currently accepted concept, the pumping of all four protons occurs after the binding of oxygen to the reduced enzyme and is exclusively coupled to the last two electron transfer steps.
- Cytochrome c oxidase-Mitochondrial respiratory chain complex IV (complex) up-regulates the quantity of water (small molecule) by chemical modification.
  Evidence (PMID 10563795; Homo sapiens): Cytochrome c oxidase catalyzes the reduction of molecular oxygen to water, a process in which four electrons, four protons, and one molecule of oxygen are consumed. The reaction is coupled to the pumping of four additional protons across the membrane. According to the currently accepted concept, the pumping of all four protons occurs after the binding of oxygen to the reduced enzyme and is exclusively coupled to the last two electron transfer steps.
- hydron (chemical) up-regulates the activity of ATP synthase (complex) by chemical modification.
  Evidence (PMID 31115493; Homo sapiens): The mammalian mitochondrial electron transport chain (ETC) includes complexes I‑IV, as well as the electron transporters ubiquinone and cytochrome c. There are two electron transport pathways in the ETC: Complex I/III/IV, with NADH as the substrate and complex II/III/IV, with succinic acid as the substrate. The electron flow is coupled with the generation of a proton gradient across the inner membrane and the energy accumulated in the proton gradient is used by complex V (ATP synthase) to produce ATP.
- fumarate(2-) (small molecule) up-regulates Citric_Acid_Cycle (phenotype) (indirect).
  Evidence (PMID 30090811; Homo sapiens): Fumarase is a TCA cycle enzyme which catalyzes the conversion of fumarate to L-malate in the mitochondria. Upon DNA damage the cytosolic echoform of fumarase is localized to the nucleus, there, its enzymatic activity catalyzes the reverse conversion of malate to fumarate, so causing local accumulation of fumarate.
- NADH(2-) (small molecule) up-regulates the quantity of NAD(1-) (small molecule) as its precursor.
  Evidence (PMID 12231006; Homo sapiens): The energy-transducing NADH: quinone (Q) oxidoreductase (complex I) is the largest and most complicated enzyme complex in the oxidative phosphorylation system. Complex I is a redox pump that uses the redox energy to translocate H(+) (or Na(+)) ions across the membrane, resulting in a significant contribution to energy production. Complex I is located at an entry point of the electron transport chain and initiates electron transfer by oxidizing NADH and the electrons are transferred to a lipid-soluble electron carrier quinone (coenzyme Q) as an electron acceptor.
- ATP synthase (complex: ATP5PD, ATP5MG, MT-ATP8, ATP5MC1, ATP5F1B, ATP5PF, ATP5PB, ATP5F1A, ATP5F1D, ATP5F1C, ATP5PO, ATP5ME, ATP5IF1) up-regulates the quantity of ATP (small molecule) by chemical modification.
  Evidence (PMID 21874297; Homo sapiens): Human mitochondrial (mt) ATP synthase, or complex V consists of two functional domains: F(1), situated in the mitochondrial matrix, and F(o), located in the inner mitochondrial membrane. Complex V uses the energy created by the proton electrochemical gradient to phosphorylate ADP to ATP.
- Citric_Acid_Cycle (phenotype) up-regulates succinate(2-) (small molecule).
  Evidence (PMID 28185716; Homo sapiens): CII (SDH) comprises four subunits (SDHA, SDHB, SDHC, and SDHD) encoded by nuclear DNA (nDNA). In additional to its role in OXPHOS, SDH is a component of the TCA cycle, making a functional link between these two essential processes [2–6]. In the TCA cycle, SDH oxidizes succinate to fumarate [3,7]. As part of OXPHOS, SDH transfers electrons from succinate via its [Fe–S] clusters to ubiquinone (UbQ)

Genes: ATP5F1A, ATP5F1B, ATP5F1C, ATP5F1D, ATP5IF1, ATP5MC1, ATP5ME, ATP5MG, ATP5PB, ATP5PD, ATP5PF, ATP5PO, ATP8, COQ10A, COQ10B, COX1, COX2, COX3, COX4I1, COX5A, COX5B, COX6A1, COX6B1, COX6C, COX7A2, COX7B, COX7C, COX8A, COXFA4, CYC1, CYCS, CYTB, HCCS, ND1, ND2, ND3, ND4, ND4L, ND5, ND6, NDUFA1, NDUFA10, NDUFA11, NDUFA12, NDUFA13, NDUFA2, NDUFA3, NDUFA5, NDUFA6, NDUFA7, NDUFA8, NDUFA9, NDUFAB1, NDUFB1, NDUFB10, NDUFB11, NDUFB2, NDUFB3, NDUFB4, NDUFB5, NDUFB6, NDUFB7, NDUFB8, NDUFB9, NDUFC1, NDUFC2, NDUFS1, NDUFS2, NDUFS3, NDUFS4, NDUFS5, NDUFS6, NDUFS7, NDUFS8, NDUFV1, NDUFV2, NDUFV3, SDHA, SDHB, SDHC, SDHD, UQCR10, UQCR11, UQCRB, UQCRC1, UQCRC2, UQCRFS1, UQCRH, UQCRQ